UxuR regulon
Haemophilus somnus 2336, RegPrecise 3

Biological process: Glucuronate utilization
Effector: Glucuronate
Regulator family: GntR/Others
Regulator locus tag: HSM_1913, HSM_0414
Regulog: UxuR - Pasteurellales
Regulator type: Transcription factor
Regulation mode: repressor
Size: 13 genes in 5 operons
Method: comparative genomics reconstruction; positions are relative to the first gene's start codon

Regulated operons:
- uxuR-uxuA. Sites: AAACTGGTAAACCAGTTA at -196 (score 5.2); AATTTGGTGAACCAGAAA at -68 (score 4.5). Genes: uxuR (HSM_0414): Hexuronate utilization operon transcriptional repressor UxuR; uxuA (HSM_0415): Mannonate dehydratase (EC 4.2.1.8).
- uxuR. Site: TTTTTGGTATTCCAATTT at -78 (score 5.1). Genes: uxuR (HSM_1913): Hexuronate utilization operon transcriptional repressor UxuR.
- uidA-uidB-uxaC-eda. Site: AAATTGGTTTACCAAAAA at -119 (score 5.6). Genes: uidA (HSM_0411): beta-D-glucuronidase; uidB (HSM_0410): glucuronides GPH transporter; uxaC (HSM_0409): Uronate isomerase (EC 5.3.1.12); eda (HSM_0408): 2-dehydro-3-deoxyphosphogluconate aldolase (EC 4.1.2.14).
- HI0053-uxuP-uxuQ-uxuM. Site: AAATTGGAATACCAAAAA at -101 (score 5.1). Genes: HI0053 (HSM_1914): Oxidoreductase, zinc-binding dehydrogenase family (EC 1.1.1.-); uxuP (HSM_1915): predicted glucuronate TRAP transporter, periplasmic subunit; uxuQ (HSM_1916): predicted hexuronate TRAP transporter, small subunit; uxuM (HSM_1917): predicted hexuronate TRAP transporter, large subunit.
- uxuB-HSM_0412. Sites: TTTCTGGTTCACCAAATT at -199 (score 4.8); TAACTGGTTTACCAGTTT at -71 (score 5.3). Genes: uxuB (HSM_0413): D-mannonate oxidoreductase (EC 1.1.1.57); HSM_0412: hypothetical protein.
